Curated chemical-gene interactions, Comparative Toxicogenomics Database
Organism: Rattus norvegicus

Effects on cell and tissue processes:
- [[Sucrose co-treated with Orotic Acid] results in increased nicotinamide metabolic process] which results in decreased abundance of the compound, in Liver (PMID 33408299)

Compound: N(1)-methyl-4-pyridone-5-carboxamide (MeSH C016590)
